Cycluron
KEGG compound C19109

[Properties]
  Formula: C11H22N2O
  Exact mass: 198.1732
  Mol weight: 198.3052

[Classification]
  Pesticides > Obsolete pesticides > Herbicides > Urea herbicides

[Cross-references]
  CAS: 2163-69-1
  PubChem: 124489781
  ChEBI: 82231
